MNXR193390: acetyl-CoA C-acyltransferase

Reaction: a 2-methyl-3-oxoacyl-CoA (MNXM1133828) + CoA (MNXM727276) = propanoyl-CoA (MNXM1364266) + a 2,3,4-saturated fatty acyl CoA (MNXM728069)
Not balanced or not checked.
Compounds:
- a 2-methyl-3-oxoacyl-CoA (MNXM1133828; metacycM:2-Methyl-3-oxoacyl-CoAs), C26H37N7O18P3S*, charge -4, SMILES [*]CC(=O)C(C)C(=O)SCCNC(=O)CCNC(=O)[C@H](O)C(C)(C)COP(=O)([O-])OP(=O)([O-])OC[C@H]1O[C@@H](N2C=NC3=C2N=CN=C3N)[C@H](O)[C@@H]1OP(=O)([O-])[O-]
- CoA (MNXM727276; chebi:57287), C21H32N7O16P3S, charge -4, SMILES CC(C)(COP(=O)([O-])OP(=O)([O-])OC[C@H]1O[C@@H](N2C=NC3=C2N=CN=C3N)[C@H](O)[C@@H]1OP(=O)([O-])[O-])[C@@H](O)C(=O)NCCC(=O)NCCS
- propanoyl-CoA (MNXM1364266; chebi:57392), C24H36N7O17P3S, charge -4, SMILES CCC(=O)SCCNC(=O)CCNC(=O)[C@H](O)C(C)(C)COP(=O)([O-])OP(=O)([O-])OC[C@H]1O[C@@H](N2C=NC3=C2N=CN=C3N)[C@H](O)[C@@H]1OP(=O)([O-])[O-]
- a 2,3,4-saturated fatty acyl CoA (MNXM728069; chebi:71626), C25H37N7O17P3S*, charge -4, SMILES [*]CCCC(=O)SCCNC(=O)CCNC(=O)[C@H](O)C(C)(C)COP(=O)([O-])OP(=O)([O-])OC[C@H]1O[C@@H](N2C=NC3=C2N=CN=C3N)[C@H](O)[C@@H]1OP(=O)([O-])[O-]
EC numbers: 2.3.1.16 (acetyl-CoA C-acyltransferase)

The same reaction in each source database:
- MetaCyc RXN-21757: a 2,3,4-saturated fatty acyl CoA + propanoyl-CoA <=> a 2-methyl-3-oxoacyl-CoA + coenzyme A
